Reaction: 9 hexadecanoate (MNXM108) + 1 2 Diacylglycerol L major (MNXM1091587) + 8 Alpha linolenic acid 183 (MNXM1092561) + 8 Gamma linolenic acid 183 (MNXM1092993) + 29 (9Z,12Z)-octadecadienoate (MNXM1108069) + 33 (9Z)-octadecenoate (MNXM1364393) + 10 octadecanoate (MNXM236) + 3 tetradecanoate (MNXM314) = Triglyceride L major (MNXM1094307) + 100 H2O (WATER)
Not balanced or not checked.
Compounds:
- hexadecanoate (MNXM108; chebi:7896), C16H31O2, charge -1, SMILES CCCCCCCCCCCCCCCC(=O)[O-]
- 1 2 Diacylglycerol L major (MNXM1091587; biggM:12dgr_LM)
- Alpha linolenic acid 183 (MNXM1092561; biggM:alpla)
- Gamma linolenic acid 183 (MNXM1092993; biggM:gamla)
- (9Z,12Z)-octadecadienoate (MNXM1108069; chebi:30245), C18H31O2, charge -1, SMILES CCCCC/C=C\C/C=C\CCCCCCCC(=O)[O-]
- (9Z)-octadecenoate (MNXM1364393; chebi:30823), C18H33O2, charge -1, SMILES CCCCCCCC/C=C\CCCCCCCC(=O)[O-]
- octadecanoate (MNXM236; chebi:25629), C18H35O2, charge -1, SMILES CCCCCCCCCCCCCCCCCC(=O)[O-]
- tetradecanoate (MNXM314; chebi:30807), C14H27O2, charge -1, SMILES CCCCCCCCCCCCCC(=O)[O-]
- Triglyceride L major (MNXM1094307; biggM:triglyc_LM)
- H2O (WATER; mnx:WATER), H2O, charge 0, SMILES [H]O[H]

The same reaction in each source database:
- BiGG: H+ + 0.09 Hexadecanoate (n-C16:0) + 0.1 Octadecanoate (n-C18:0) + 0.33 Octadecenoate (n-C18:1) + 0.03 Tetradecanoate (n-C14:0) + 0.29 Octadecadienoate  n C182  C18H31O2 + 0.08 Gamma linolenic acid  183  C18H29O2 + 0.08 Alpha linolenic acid  183  C18H29O2 + 0.01 1 2 Diacylglycerol  L major  C3840H6924O500 = H2O H2O + 0.01 Triglyceride  L major  C5610H9986O600

Names: Lipase

Source identifiers: BiGG LPS_LM
MetaNetX MNXR159455
